AIM26 (SGD:S000001520)
GO-CAM causal activity model. Organism: Saccharomyces cerevisiae S288C.

Annotated activities:
- AIM26 acts in autophagy of mitochondrion [mutant phenotype: PMID 19793921]
- AIM26 acts in macroautophagy [mutant phenotype: PMID 19793921]
- AIM26 has no recorded molecular function [no data found: GO_REF:0000015]
Other statements:
- AIM26 (located in mitochondrion) [direct assay: PMID 19793921]